ITPKA (Homo sapiens): relations recorded in Recon X
These relations were computed from reaction records, so a cited paper may support only one of the underlying steps.

ITPKA catalyses a step that follows the step catalysed by PLCB3 [PMID 1333955, 1374290, 1376928, 1599430, 1644792, 1654894 and 45 more]; PLCB4 [PMID 1333955, 1644792, 1654894, 2167438, 2550068, 2841328 and 37 more]; PLCD1 [PMID 1333955, 1644792, 1654894, 2167438, 2550068, 2841328 and 34 more]; PLCD3 [PMID 1333955, 1644792, 1654894, 2167438, 2550068, 2841328 and 33 more]; PLCD4 [PMID 1644792, 1654894, 2167438, 2906139, 7607669, 7612006 and 22 more]; PLCE1 [PMID 1333955, 1644792, 1654894, 2167438, 2550068, 2841328 and 33 more]; PLCG1 [PMID 1333955, 1644792, 1654894, 2167438, 2550068, 2841328 and 37 more]; PLCG2 [PMID 1333955, 1374290, 1376928, 1599430, 1644792, 1654894 and 46 more]; PLCH1 [PMID 1333955, 1644792, 1654894, 2167438, 2550068, 2841328 and 33 more]; PLCH2 [PMID 1333955, 1644792, 1654894, 2167438, 2550068, 2841328 and 33 more]; PLCL1 [PMID 1644792, 1654894, 2167438, 2906139, 7607669, 7612006 and 19 more]; PLCXD2 [PMID 1644792, 1654894, 2167438, 2906139, 7607669, 7612006 and 19 more]; PLCZ1 [PMID 1333955, 1644792, 1654894, 2167438, 2550068, 2841328 and 33 more].
ITPKA catalyses a step that precedes the step catalysed by INPP5A [PMID 1654894, 2906139, 7721860, 8006039, 8013665, 8383126 and 9 more]; INPP5B [PMID 1654894, 1718960, 2906139, 7721860, 7761412, 8006039 and 17 more]; INPP5D [PMID 1654894, 1718960, 2906139, 7721860, 7761412, 8006039 and 17 more]; INPP5E [PMID 1654894, 2906139, 7721860, 8006039, 8013665, 8530088 and 7 more]; INPPL1 [PMID 1654894, 1718960, 2906139, 7721860, 7761412, 8006039 and 17 more]; SYNJ1 [PMID 1654894, 1718960, 2906139, 7721860, 7761412, 8006039 and 18 more].
ITPKA controls consumption of 1D-myo-inositol 1,4,5-trisphosphate(6-) [PMID 1654894, 2906139, 9374536, 11085927, 12747803].
ITPKA controls production of 1D-myo-inositol 1,3,4,5-tetrakisphosphate(8-) [PMID 1654894, 2906139, 9374536, 11085927, 12747803].